B-cell receptor CD22 (CD22, UniProt P20273)

Organism: Homo sapiens

Function
Mediates B-cell B-cell interactions. May be involved in the localization of B-cells in lymphoid tissues. Binds sialylated glycoproteins; one of which is CD45. Preferentially binds to alpha-2,6-linked sialic acid. The sialic acid recognition site can be masked by cis interactions with sialic acids on the same cell surface. Upon ligand induced tyrosine phosphorylation in the immune response seems to be involved in regulation of B-cell antigen receptor signaling. Plays a role in positive regulation through interaction with Src family tyrosine kinases and may also act as an inhibitory receptor by recruiting cytoplasmic phosphatases via their SH2 domains that block signal transduction through dephosphorylation of signaling molecules.